RHEA:72431: (E)-caffeate + ATP + H(+) = (E)-caffeoyl-AMP + diphosphate

Participants:
- (E)-caffeate [trans-caffeate]: CHEBI:57770; formula C9H7O4, charge -1; SMILES O=C([O-])/C=C/c1ccc(O)c(O)c1
- ATP [ATP(4−)]: CHEBI:30616; formula C10H12N5O13P3, charge -4; SMILES Nc1ncnc2c1ncn2[C@@H]1O[C@H](COP(=O)([O-])OP(=O)([O-])OP(=O)([O-])[O-])[C@@H](O)[C@H]1O
- H(+) [hydron]: CHEBI:15378; formula H, charge 1; SMILES [H+]
- (E)-caffeoyl-AMP [trans-caffeoyl-AMP(1−)]: CHEBI:192349; formula C19H19N5O10P, charge -1; SMILES Nc1ncnc2c1ncn2[C@@H]1O[C@H](COP(=O)([O-])OC(=O)/C=C/c2ccc(O)c(O)c2)[C@@H](O)[C@H]1O
- diphosphate [diphosphate(3−)]: CHEBI:33019; formula HO7P2, charge -3; SMILES O=P([O-])([O-])OP(=O)([O-])O
Reaction SMILES (left to right): O=C([O-])/C=C/C1=CC(O)=C(O)C=C1.NC1=NC=NC2=C1N=CN2[C@@H]1O[C@H](COP(=O)([O-])OP(=O)([O-])OP(=O)([O-])[O-])[C@@H](O)[C@H]1O.[H+]>>NC1=NC=NC2=C1N=CN2[C@@H]1O[C@H](COP(=O)([O-])OC(=O)/C=C/C2=CC=C(O)C(O)=C2)[C@@H](O)[C@H]1O.O=P([O-])([O-])OP(=O)([O-])O
Status: approved, chemically balanced.
Comment: RHEA:72431 part of RHEA:36299
Specific form of: a carboxylate + ATP + H(+) = an acyl-AMP + diphosphate (RHEA:56896)

Enzymes curated in Swiss-Prot (11 proteins, 3 organisms):
- Nicotiana tabacum (Common tobacco): 4CL2, 4-coumarate--CoA ligase 2 (O24146; physiological direction left-to-right; experimental; PMID:26412334)
- Arabidopsis thaliana (Mouse-ear cress): 4CL1, 4-coumarate--CoA ligase 1 (Q42524; physiological direction left-to-right; curator inference; PMID:10417722); 4CLL6, 4-coumarate--CoA ligase-like 6 (Q84P24; physiological direction left-to-right; curator inference; PMID:24838974); 4CL4, 4-coumarate--CoA ligase 4 (Q9LU36; physiological direction left-to-right; curator inference; PMID:14769935); 4CL2, 4-coumarate--CoA ligase 2 (Q9S725; physiological direction left-to-right; curator inference; PMID:10417722); 4CL3, 4-coumarate--CoA ligase 3 (Q9S777; physiological direction left-to-right; curator inference; PMID:10417722)
- Oryza sativa subsp. japonica (Rice): 4CL1, 4-coumarate--CoA ligase 1 (P17814; physiological direction left-to-right; curator inference; PMID:21807887, PMID:23246835); 4CL2, 4-coumarate--CoA ligase 2 (Q42982; physiological direction left-to-right; curator inference; PMID:21807887, PMID:23246835); 4CL4, 4-coumarate--CoA ligase 4 (Q67W82; physiological direction left-to-right; curator inference; PMID:21807887, PMID:23246835); 4CL3, 4-coumarate--CoA ligase 3 (Q6ETN3; physiological direction left-to-right; curator inference; PMID:21807887, PMID:23246835); 4CL5, 4-coumarate--CoA ligase 5 (Q6ZAC1; physiological direction left-to-right; curator inference; PMID:21807887, PMID:23246835)

Literature: PMID:26412334
